Data on one enzyme class from the literature (BRENDA) (part 9 of 26)

Inhibitors (-) (continued):
- 4-nitrobenzenesulfonyl fluoride (94% inhibition at 1 mM at pH 7.4); Homo sapiens [Dietze 1993a]
- 4-nitrophenyl 4-[(2,4-dichlorobenzyl)carbamoyl]piperidine-1-carboxylate (41% inhibition at 200 nM); Homo sapiens [Xie 2009]
- 4-nitrophenyl sulfate (IC50 is above 0.1 mM); Homo sapiens [Tran 2005]
- 4-oxo-N-(1,2,3,4-tetrahydronaphthalen-2-yl)-3,4-dihydro-1'H-spiro[chromene-2,4'-piperidine]-1'-carboxamide; Homo sapiens, Rattus norvegicus [Shen 2009a]
- 4-oxo-N-(2-phenylcyclopropyl)-6-(pyridin-4-yl)-3,4-dihydro-1'H-spiro[chromene-2,4'-piperidine]-1'-carboxamide; Homo sapiens, Rattus norvegicus [Shen 2009a]
- 4-oxo-N-(3-phenylcyclopentyl)-3,4-dihydro-1'H-spiro[chromene-2,4'-piperidine]-1'-carboxamide; Homo sapiens, Rattus norvegicus [Shen 2009a]
- 4-oxo-N-(6,7,8,9-tetrahydro-5H-benzo[7]annulen-7-yl)-3,4-dihydro-1'H-spiro[chromene-2,4'-piperidine]-1'-carboxamide; Homo sapiens, Rattus norvegicus [Shen 2009a]
- 4-oxo-N-[(1S,2R)-2-phenylcyclopropyl]-3,4-dihydro-1'H-spiro[chromene-2,4'-piperidine]-1'-carboxamide; Homo sapiens, Rattus norvegicus [Shen 2009a]
- 4-phenyl-chalcone oxide (0.1 mM, complete inhibition of epoxide hydrolase activity, 11% inhibition of phosphatase activity); Homo sapiens [Newman 2003]
- 4-Phenylchalcone oxide; Mus musculus, Homo sapiens [Meijer 1985b, Hammock 1986, Morisseau 2008, Merkel 2010]
- 4-Phenylchalcone oxide (complete inhibition at 0.1 mM, competitive substrate); Homo sapiens [Newman 2003]
- 5,5'-dithiobis(2-nitrobenzoic acid); Mus musculus [Meijer 1985b]
- 5,6,7-trihydroxy-2-phenyl-4H-1-benzopyran-4-one (36.86% inhibition); Homo sapiens [Liu 2019]
- 5,6,7-trihydroxy-8-methoxy-2-phenyl-4H-1-benzopyran-4-one (35.58% inhibition); Homo sapiens [Liu 2019]
- 5,6-dihydroxy-4-oxo-2-phenyl-4H-1-benzopyran-7-yl D-threo-hexopyranosiduronic acid (75.86% inhibition); Homo sapiens [Liu 2019]
- 5,7,8-trihydroxy-2-phenyl-4H-1-benzopyran-4-one (15.96% inhibition); Homo sapiens [Liu 2019]
- 5,7-dihydroxy-2-(2-hydroxy-6-methoxyphenyl)-4H-1-benzopyran-4-one (65.12% inhibition; 76.33% inhibition); Homo sapiens [Liu 2019]
- 5,7-dihydroxy-2-(2-hydroxyphenyl)-4H-1-benzopyran-4-one (34.96% inhibition); Homo sapiens [Liu 2019]
- 5,7-dihydroxy-2-(2-hydroxyphenyl)-6-methoxy-4H-1-benzopyran-4-one (34.82% inhibition); Homo sapiens [Liu 2019]
- 5,7-dihydroxy-2-(3,4,5-trihydroxyphenyl)-1-benzopyran-1-ium-3-yl beta-D-galactopyranoside (mixed-type inhibition); Homo sapiens [Kim 2018]
- 5,7-dihydroxy-2-(3,4,5-trihydroxyphenyl)-1-benzopyran-1-ium-3-yl beta-D-glucopyranoside (noncompetitive inhibition); Homo sapiens [Kim 2018]
- 5,7-dihydroxy-2-phenyl-4H-1-benzopyran-4-one (24.33% inhibition); Homo sapiens [Liu 2019]
- 5,7-dihydroxy-6-methoxy-2-phenyl-4H-1-benzopyran-4-one (75.88% inhibition); Homo sapiens [Liu 2019]
- 5,7-dihydroxy-8-methoxy-2-phenyl-4H-1-benzopyran-4-one (20.88% inhibition); Homo sapiens [Liu 2019]
- 5-(4-bromobenzyl)-1,3-thiazol-2-amine; Homo sapiens [Amano 2014]
- 5-(trifluoromethyl)-N-[4-(trifluoromethyl)phenyl]-1,2-benzoxazol-3-amine; Homo sapiens [Shen 2009c]
- 5-[1-[(4-chlorophenyl)carbamoyl]-3-phenylpiperidin-3-yl]pentanoic acid; Homo sapiens, Rattus norvegicus [Shen 2009b]
- 5-[[(adamantan-1-yl)carbamoyl]amino]pentanoic acid; Homo sapiens, Mus musculus, Rattus norvegicus [Liu 2015]
- 5-benzyl-N-phenyl-1,3,4-oxadiazol-2-amine; Homo sapiens [Shen 2009c]
- 5-hydroxy-2-(2-hydroxy-6-methoxyphenyl)-6,7,8-trimethoxy-4H-1-benzopyran-4-one (20.83% inhibition); Homo sapiens [Liu 2019]
- 5-hydroxy-2-(4-hydroxy-3-methoxyphenyl)-7-methoxy-4H-1-benzopyran-4-one (25.64% inhibition); Homo sapiens [Liu 2019]
- 5-methyl-N-(2-phenylethyl)-4,5-dihydro-1,3-thiazol-2-amine; Homo sapiens [Amano 2014]
- 5-phenyl-N-[4-(trifluoromethyl)benzyl]-1,2-oxazol-3-amine; Homo sapiens [Shen 2009c]
- 5-phenyl-N-[4-(trifluoromethyl)phenyl]-1,2-oxazol-3-amine; Homo sapiens [Shen 2009c]
- 6'-(methylsulfonyl)-N-(2-phenylcyclopropyl)-1H,4'H-spiro[azepane-4,3'-chromene]-1-carboxamide; Homo sapiens, Rattus norvegicus [Shen 2009a]
- 6-(1-methyl-1H-pyrazol-5-yl)-4-oxo-N-(2-phenylcyclopropyl)-3,4-dihydro-1'H-spiro[chromene-2,4'-piperidine]-1'-carboxamide; Homo sapiens, Rattus norvegicus [Shen 2009a]
- 6-(1H-indol-5-yl)-N-[4-(trifluoromethyl)phenyl]-1,2-benzoxazol-3-amine; Homo sapiens [Shen 2009c]
- 6-(2-fluorophenyl)-N-[5-(trifluoromethyl)pyridin-2-yl]-1,2-benzoxazol-3-amine; Homo sapiens [Shen 2009c]
- 6-(3-methylpyridin-2-yl)-N-[5-(trifluoromethyl)pyridin-2-yl]-1,2-benzoxazol-3-amine; Homo sapiens [Shen 2009c]
- 6-(isoquinolin-5-yl)-N-[4-(trifluoromethyl)phenyl]-1,2-benzoxazol-3-amine; Homo sapiens [Shen 2009c]
- 6-(methylsulfonyl)-4-oxo-N-(2-phenylcyclopropyl)-3,4-dihydro-1'H-spiro[chromene-2,4'-piperidine]-1'-carboxamide; Homo sapiens, Rattus norvegicus [Shen 2009a]
- 6-(pyridin-3-yl)-N-[5-(trifluoromethyl)pyridin-2-yl]-1,2-benzoxazol-3-amine; Homo sapiens [Shen 2009c]
- 6-(pyridin-4-yl)-N-[5-(trifluoromethyl)pyridin-2-yl]-1,2-benzoxazol-3-amine; Homo sapiens [Shen 2009c]
- 6-(trifluoromethyl)-1,3-benzothiazol-2-amine; Homo sapiens [Amano 2014]
- 6-(trifluoromethyl)-N-[4-(trifluoromethyl)phenyl]-1,2-benzoxazol-3-amine; Homo sapiens [Shen 2009c]
- 6-[(1-methyl-1H-pyrazol-5-yl)amino]-4-oxo-N-(2-phenylcyclopropyl)-3,4-dihydro-1'H-spiro[chromene-2,4'-piperidine]-1'-carboxamide; Homo sapiens, Rattus norvegicus [Shen 2009a]
- 6-[([1-[(2,4-dimethylphenyl)sulfonyl]piperidin-4-yl]carbonyl)amino]naphthalene-2-carboxylic acid; Homo sapiens [Pecic 2013]
- 6-[3-(trifluoromethyl)phenyl]-N-[5-(trifluoromethyl)pyridin-2-yl]-1,2-benzoxazol-3-amine; Homo sapiens [Shen 2009c]
- 6-amino-1-methyl-5-(piperidin-1-yl)pyrimidine-2,4(1H,3H)-dione; Homo sapiens [Amano 2014]
- 6-amino-N-(2,4-dichlorobenzyl)pyridine-3-carboxamide; Homo sapiens, Rattus norvegicus [Taylor 2009]
- 6-amino-N-(3,3-diphenylpropyl)pyridine-3-carboxamide; Homo sapiens, Rattus norvegicus [Taylor 2009]
- 6-cyano-N-[3-(4-fluorophenyl)-3-[4-(methylsulfonyl)phenyl]propyl]-1,6-dihydropyridine-3-carboxamide; Mus musculus [Marino 2009]
- 6-fluoro-N-(2-phenylcyclopropyl)-3,4-dihydro-1'H-spiro[chromene-2,4'-piperidine]-1'-carboxamide; Homo sapiens, Rattus norvegicus [Shen 2009a]
- 6-phenyl-N-[3-(trifluoromethyl)benzyl]pyrimidin-4-amine; Homo sapiens [Shen 2009c]
- 7,8-styrene oxide; Homo sapiens [Schladt 1988b]
- 7-(1H-indol-5-yl)-N-[5-(trifluoromethyl)pyridin-2-yl]-1,2-benzoxazol-3-amine; Homo sapiens [Shen 2009c]
- 7-(trifluoromethyl)-N-[4-(trifluoromethyl)phenyl]-1,2-benzoxazol-3-amine; Homo sapiens [Shen 2009c]
- 7-(trifluoromethyl)-N-[5-(trifluoromethyl)pyridin-2-yl]-1,2-benzoxazol-3-amine; Homo sapiens [Shen 2009c]
- 7-(trifluoromethyl)-N-[5-(trifluoromethyl)pyridin-2-yl][1,2]oxazolo[5,4-c]pyridin-3-amine; Homo sapiens [Shen 2009c]
- 7-(trifluoromethyl)-N-[6-(trifluoromethyl)pyridin-3-yl]-1,2-benzoxazol-3-amine; Homo sapiens [Shen 2009c]
- 7-[2-(trifluoromethyl)phenyl]-N-[5-(trifluoromethyl)pyridin-2-yl]-1,2-benzoxazol-3-amine; Homo sapiens [Shen 2009c]
- 7-[3-(trifluoromethyl)phenyl]-N-[5-(trifluoromethyl)pyridin-2-yl]-1,2-benzoxazol-3-amine; Homo sapiens [Shen 2009c]
- 7-butyl-N-(2,3-dimethoxybenzyl)-6-(3,4,5-trimethoxyphenyl)-7H-cyclopenta[b]pyridine-3-carboxamide; Mus musculus [Marino 2009]
- 9-[(pentylcarbamoyl)amino]non-4-ynoic acid; Bos taurus, Homo sapiens [Falck 2009]
- 9-hydroxy-10-(sulfooxy)octadecanoic acid (IC50 is 0.09 mM); Homo sapiens [Tran 2005]
- [(5-[[(adamantan-1-yl)carbamoyl]amino]pentyl)oxy]acetic acid; Homo sapiens, Mus musculus, Rattus norvegicus [Liu 2015]
- [1-[(4-chlorophenyl)carbamoyl]-3-phenylpiperidin-3-yl]acetic acid; Homo sapiens, Rattus norvegicus [Shen 2009b]
- [2-[(5-[[(adamantan-1-yl)carbamoyl]amino]pentyl)oxy]ethoxy]acetic acid; Homo sapiens, Mus musculus, Rattus norvegicus [Liu 2015]
- [3-(2-naphthyl)oxiran-2-yl](4-nitrophenyl)methanone (IC50 is 0.00013 mM); Mus musculus [Morisseau 1998]
- [3-(2-naphthyl)oxiran-2-yl](4-nitrophenyl)methanone (IC50 is 0.00016 mM); Homo sapiens [Morisseau 1998]
- [3-(2-naphthyl)oxiran-2-yl](phenyl)methanol (IC50 is 0.00051 mM); Mus musculus [Morisseau 1998]
- [3-(2-naphthyl)oxiran-2-yl](phenyl)methanol (IC50 is 0.00072 mM); Homo sapiens [Morisseau 1998]
- [3-(2-naphthyl)oxiran-2-yl](phenyl)methanone (IC50 is 0.00014 mM; IC50 is 0.00049 mM); Mus musculus [Morisseau 1998]
- [3-(2-naphthyl)oxiran-2-yl](phenyl)methanone (IC50 is 0.0002 mM; IC50 is 0.00085 mM); Homo sapiens [Morisseau 1998]
- [3-(4-bromophenyl)oxiran-2-yl](phenyl)methanone (IC50 is 0.0002 mM); Homo sapiens [Morisseau 1998]
- [3-(4-bromophenyl)oxiran-2-yl](phenyl)methanone (IC50 is 0.0007 mM); Mus musculus [Morisseau 1998]
- [3-(4-butylphenyl)oxiran-2-yl](phenyl)methanone (IC50 is 0.00015 mM); Homo sapiens, Mus musculus [Morisseau 1998]
- [3-(4-fluorophenyl)oxiran-2-yl](phenyl)methanol (IC50 is 0.018 mM); Homo sapiens [Morisseau 1998]
- [3-(4-fluorophenyl)oxiran-2-yl](phenyl)methanol (IC50 is 0.072 mM); Mus musculus [Morisseau 1998]
- [3-(4-fluorophenyl)oxiran-2-yl](phenyl)methanone (IC50 is 0.0003 mM); Homo sapiens [Morisseau 1998]
- [3-(4-fluorophenyl)oxiran-2-yl](phenyl)methanone (IC50 is 0.0013 mM); Mus musculus [Morisseau 1998]
- [3-(4-heptylphenyl)oxiran-2-yl](phenyl)methanone (IC50 is 0.00048 mM); Homo sapiens [Morisseau 1998]
- [3-(4-heptylphenyl)oxiran-2-yl](phenyl)methanone (IC50 is 0.00065 mM); Mus musculus [Morisseau 1998]
- [3-(4-isopropylphenyl)oxiran-2-yl](phenyl)methanone (IC50 is 0.00047 mM); Mus musculus [Morisseau 1998]
- [3-(4-isopropylphenyl)oxiran-2-yl](phenyl)methanone (IC50 is 0.00048 mM); Homo sapiens [Morisseau 1998]
- [3-(4-methoxyphenyl)oxiran-2-yl](phenyl)methanone (IC50 is 0.00011 mM); Homo sapiens [Morisseau 1998]
- [3-(4-methoxyphenyl)oxiran-2-yl](phenyl)methanone (IC50 is 0.0002 mM); Mus musculus [Morisseau 1998]
- [3-(4-methylphenyl)oxiran-2-yl](phenyl)methanone (IC50 is 0.00036 mM); Homo sapiens [Morisseau 1998]
- [3-(4-methylphenyl)oxiran-2-yl](phenyl)methanone (IC50 is 0.0019 mM); Mus musculus [Morisseau 1998]
- [3-(4-nitrophenyl)oxiran-2-yl](phenyl)methanol (IC50 is 0.0037 mM); Mus musculus [Morisseau 1998]
- [3-(4-nitrophenyl)oxiran-2-yl](phenyl)methanol (IC50 is 0.028 mM); Homo sapiens [Morisseau 1998]
- [3-(4-nitrophenyl)oxiran-2-yl](phenyl)methanone (IC50 is 0.00063 mM); Homo sapiens [Morisseau 1998]
- [3-(4-nitrophenyl)oxiran-2-yl](phenyl)methanone (IC50 is 0.0018 mM); Mus musculus [Morisseau 1998]
- [3-(4-phenoxycyclohexa-1,5-dien-1-yl)oxiran-2-yl](phenyl)methanone (IC50 is 0.00014 mM); Mus musculus [Morisseau 1998]
- [3-(4-phenoxycyclohexa-1,5-dien-1-yl)oxiran-2-yl](phenyl)methanone (IC50 is 0.00051 mM); Homo sapiens [Morisseau 1998]
- [4-(allyloxy)phenyl](3-phenyloxiran-2-yl)methanone (IC50 is 0.00014 mM); Homo sapiens [Morisseau 1998]
- [4-(allyloxy)phenyl](3-phenyloxiran-2-yl)methanone (IC50 is 0.0014 mM); Mus musculus [Morisseau 1998]
- [4-(bromomethyl)phenyl][3-(2-naphthyl)oxiran-2-yl]methanone (IC50 is 0.00011 mM); Mus musculus [Morisseau 1998]
- [4-(bromomethyl)phenyl][3-(2-naphthyl)oxiran-2-yl]methanone (IC50 is 0.00016 mM); Homo sapiens [Morisseau 1998]
- [6-(methylsulfonyl)-3,4-dihydro-1'H-spiro[chromene-2,4'-piperidin]-1'-yl][4-(trifluoromethyl)phenyl]methanone; Homo sapiens, Rattus norvegicus [Shen 2009a]
- [N-(2-(trifluoromethyl)benzyl)benzamide]-4-(1H-tetrazole); Homo sapiens [Bloecher 2016]
- acetaldehyde/borohydride (13% inhibition at 1 mM at pH 7.4); Mus musculus [Dietze 1993a]
- acetamide; Agrobacterium tumefaciens [Rink 2000]
- acetone; Priestia megaterium [Gong 2003]
- acetone (hydration of trans-stilbene oxide); Rattus norvegicus [Schladt 1988a]
- acetonitrile (89% loss of activity at 5% acetonitrile); Mus musculus [Chang 1991]
- acetonitrile (hydration of trans-stilbene oxide); Rattus norvegicus [Schladt 1988a]
- aesculetin (coumarin derivative from mulberry leaves, competitive); Homo sapiens [Li 2020]
- Ag+ (5 mM, more than 90% inhibition); Priestia megaterium [Gong 2003]
- Al3+ (10% inhibition at 1 mM); Mus musculus [Draper 1999]
- Al3+ (20% inhibition at 1 mM); Homo sapiens, Rattus norvegicus [Draper 1999]
- Al3+ (5 mM, more than 90% inhibition); Priestia megaterium [Gong 2003]
- alpha-hydroxyfarnesyl phosphonic acid (IC50 is 0.073 mM); Homo sapiens [Tran 2005]
- alpha-naphthoflavone; Mus musculus [Meijer 1985b]
- alpha-sulfostearic acid (IC50 is above 0.1 mM); Homo sapiens [Tran 2005]
- APAU (i.e. N-(1-acetylpiperidin-4-yl)-N'-(adamant-1-yl)urea); Canis lupus, Felis catus, Homo sapiens, Mesocricetus auratus, Mus musculus, Rattus norvegicus [Hwang 2007]
- AR9276 (a potent, orally bioavailable, ans selective sEH inhibitor, pharmacokinetics and clearance, overview. Lowers the cholesterol levels a nd attenuates abdominal aortic aneurysm formation. It also reduces lesions in thew aortic arch and nonliganted right carotid artery, but has no effect on ligation-induced vascular remodeling in the carotid artery, overview); Mus musculus [Zhang 2009a]
- AUDA; Homo sapiens [Imig 2009]
- AUDA (i.e. 12-(3-adamantan-1-yl-ureido) dodecanoic acid); Homo sapiens, Mus musculus [Jones 2005]
- AUDA (i.e. 12-(3-adamantan-1-yl-ureido) dodecanoic acid, inhibition in vivo by intracerebroventricular delivery); Rattus norvegicus [Sellers 2005]
- AUDA (i.e. 12-(3-adamantan-1-yl-ureido) dodecanoic acid, strong inhibition); Gallus gallus [Harris 2006]
- AUDA (i.e. 12-(3-adamantan-1-yl-ureido)-dodecanoic acid); Gallus gallus [Labitzke 2007]
- AUDA (i.e. 12-(3-adamantan-1-ylureido)dodecanoic acid); Canis lupus, Felis catus, Homo sapiens, Mesocricetus auratus, Mus musculus, Rattus norvegicus [Hwang 2007]
- AUDA-BE; Homo sapiens [Imig 2009]
- Ba2+ (20% inhibition at 1 mM); Homo sapiens [Draper 1999]
- Ba2+ (30% inhibition at 1 mM); Solanum tuberosum [Draper 1999]
- Ba2+ (40% inhibition at 1 mM); Mus musculus [Draper 1999]
- benzaldehyde/borohydride (16% inhibition at 1 mM at pH 7.4); Mus musculus [Dietze 1993a]
- Benzamide; Agrobacterium tumefaciens [Rink 2000]
- benzil (inhibition of microsomal enzyme with cis-stilbene oxide, and of cytosolic enzyme forms cEHTSO and cEHCSO); Homo sapiens [Thomas 1990]
- benzo(a)pyrene (intratracheal instillation of benzo(a)pyrene significantly suppresses NF-kappaB translocation, sEH, thioredoxin reductase and catalase activities in lung tissue. Glycyrrhizic acid oral administration at 50 and 100 mg/kg body weight significantly shows protection of lung epithelium by suppression of caspases activities in lung tissue and reduction of total protein, total cells, elastase activity. Results indicate a strong correlation between amelioration of sEH and thioredoxin reductase activities, and NF-kappaB activation); Rattus norvegicus [Qamar 2011]
- benzyl phenylmetanethiosulfonate (complete inhibition at 1 mM at pH 7.4); Homo sapiens [Dietze 1993a]
- benzyl phenylmethanethiosulfonate (94% inhibition at 1 mM at pH 7.4); Mus musculus [Dietze 1993a]
- beta-naphthoflavone; Mus musculus [Meijer 1985b, Chang 1991]
- beta-naphthoflavone (1 mM, 50% inhibition); Brassica napus [Bellevik 2002a]
- butyl 12-[(tricyclo[3.3.1.13,7]dec-1-ylcarbamoyl)amino]dodecanoate; Homo sapiens [Nishi 2010]
- butyl 12-[[(adamantan-1-yl)carbamoyl]amino]dodecanoate; Homo sapiens [Gurung 2018]
- Ca2+ (20% inhibition at 1 mM); Mus musculus [Draper 1999]
- Ca2+ (25% inhibition at 1 mM); Homo sapiens [Draper 1999]
- Ca2+ (30% inhibition at 1 mM); Solanum tuberosum [Draper 1999]
- Ca2+ (inhibition of Mg2+-dependent acrtivity); Homo sapiens [Newman 2003]
- carbodiimide/glycine methyl ester (48% inhibition at 1 mM at pH 5.2, no inhibition at pH 7.4); Homo sapiens [Dietze 1993a]
- carbodiimide/glycine methyl ester (65% inhibition at 1 mM at pH 5.2, 17% at pH 7.4); Mus musculus [Dietze 1993a]
- carbofuran; Homo sapiens [Morisseau 2008]
- Cd2+; Homo sapiens, Mus musculus, Rattus norvegicus [Morisseau 2005]
- Cd2+ (60% inhibition at 1 mM); Solanum tuberosum [Draper 1999]
- Cd2+ (complete inhibition at 1 mM); Homo sapiens, Mus musculus [Draper 1999]
- Cd2+ (inhibition of phosphatase activity and epoxide hydrolase activity); Homo sapiens [Newman 2003]
- Cd2+ (nearly complete inhibition at 1 mM); Rattus norvegicus [Draper 1999]
- Ce3+ (inhibition of Mg2+-dependent acrtivity); Homo sapiens [Newman 2003]
- chalcone; Mus musculus [Chang 1991]
- chalcone (microsomal activity with cis-stilbene oxide as substrate, cytosolic enzyme form cEHCSO and cEHTSO); Homo sapiens [Thomas 1990]
- Chalcone oxide; Mus musculus, cress, Solanum tuberosum [Prestwich 1985, Meijer 1985b, Chang 1991, Morisseau 2000]
- Chalcone oxide (0.1 mM, 80% inhibition of epoxide hydrolase activity, no inhibition of phosphatase activity; 80% inhibition at 0.1 mM, competitive substrate); Homo sapiens [Newman 2003]
- Chalcone oxide (1 mM, 98% inhibition); Brassica napus [Bellevik 2002a]
- Chalcone oxide (IC50 is 0.055 mM); Mus musculus [Dietze 1991]
- Chalcone oxide (inhibits hydration of (11S,12S)-epoxy-5,14-cis-7,9-trans-eicosatetraenoic acid); Cavia porcellus [Miki 1989]
- Chloroacetamide; Agrobacterium tumefaciens [Rink 2000]
- chlorpropham; Homo sapiens [Morisseau 2008]
- cis-1-adamantan-1-yl-3-(4-benzyloxycyclohexyl)urea; Homo sapiens [Hwang 2007]
- cis-1-adamantan-1-yl-3-[4-(2,6-dichlorobenzyloxy)cyclohexyl]-urea; Homo sapiens [Hwang 2007]
- cis-1-adamantan-1-yl-3-[4-(2,6-difluorobenzyloxy)cyclohexyl]-urea; Homo sapiens [Hwang 2007]
- cis-1-adamantan-1-yl-3-[4-(4-bromophenoxy)cyclohexyl]urea; Homo sapiens [Hwang 2007]
- cis-1-adamantan-1-yl-3-[4-(4-fluorophenoxy)cyclohexyl]-urea; Homo sapiens [Hwang 2007]
- cis-1-adamantan-1-yl-3-[4-(4-methoxyphenoxy)cyclohexyl]-urea; Homo sapiens [Hwang 2007]
- cis-1-adamantan-1-yl-3-[4-(4-nitrophenoxy)cyclohexyl]urea; Homo sapiens [Hwang 2007]
- cis-3-[4-(3-adamantan-1-ylureido)cyclohexyloxy]benzoic acid; Homo sapiens [Hwang 2007]
- cis-4-(4-[3-(4-trifluoromethoxyphenyl)ureido]cyclohexyloxy)-benzoic acid; Homo sapiens [Hwang 2007]
- cis-4-[4-(3-adamantan-1-yl-ureido)-cyclohexyloxy]benzoic acid; Rattus norvegicus [Revermann 2009]
- cis-4-[4-(3-adamantan-1-yl-ureido)cyclohexyloxy]benzoic acid; Homo sapiens, Mus musculus, Rattus norvegicus [Liu 2009a]
- cis-4-[4-(3-adamantan-1-ylureido)cyclohexyloxy]-benzoic acid; Homo sapiens, Mus musculus [Keserue 2010]
- cis-limonene epoxide (weak); Aspergillus niger [Morisseau 1999]
- Clofibrate (2 mM, 70-100% inhibition); Mus musculus [Chang 1991]
- Clofibrate (slight inhibition of enzyme from untreated mice, slight activation of the enzyme from clofibrate-treated mice); Mus musculus [Meijer 1985b]
- Co2+ (15% inhibition at 1 mM); Rattus norvegicus [Draper 1999]
- Co2+ (30% inhibition at 1 mM); Homo sapiens, Solanum tuberosum [Draper 1999]
- Co2+ (45% inhibition at 1 mM); Mus musculus [Draper 1999]
- Co2+ (inhibition of Mg2+-dependent acrtivity); Homo sapiens [Newman 2003]
- Cu+ (inhibition of phosphatase activity and epoxide hydrolase activity); Homo sapiens [Newman 2003]
- Cu2+; Homo sapiens, Mus musculus, Rattus norvegicus [Morisseau 2005]
- Cu2+ (30% inhibition at 1 mM); Solanum tuberosum [Draper 1999]
- Cu2+ (5 mM, more than 90% inhibition); Priestia megaterium [Gong 2003]
- Cu2+ (complete inhibition at 1 mM); Mus musculus [Draper 1999]
- Cu2+ (inhibition of phosphatase activity and epoxide hydrolase activity); Homo sapiens [Newman 2003]
- Cu2+ (nearly complete inhibition at 1 mM); Homo sapiens [Draper 1999]
- Cu2+ (over 95% inhibition at 1 mM); Rattus norvegicus [Draper 1999]
- cyclohexane 1,2-oxide; Homo sapiens, Macaca mulatta, Mus musculus, Oryctolagus cuniculus, Rattus norvegicus [Wixtrom 1985]
- Cyclohexene oxide; Homo sapiens, Rattus norvegicus [Meijer 1988]
- Cyclohexene oxide (weak inhibitor); Homo sapiens [Morisseau 2008]
- D-galactose 6-sulfate (IC50 is above 0.1 mM); Homo sapiens [Tran 2005]
- dibenzyl phosphonate (IC50 is above 0.1 mM); Homo sapiens [Tran 2005]
- dicyclohexyl urea; Homo sapiens [Morisseau 2008]
- dicyclohexylurea; Homo sapiens, Mus musculus, Rattus norvegicus [Iliff 2009]
- dicyclohexylurea (inhibition of the epoxide hydrolase activity); Rattus norvegicus [Cronin 2003]
- diethyl 2,2,2-trifluoro-1-hydroxyethyl phosphonate (IC50 is above 0.1 mM); Homo sapiens [Tran 2005]
- diethyl 4-methylbenzyl phosphonate (IC50 is above 0.1 mM); Homo sapiens [Tran 2005]
- diethyl allyl phosphonate (IC50 is above 0.1 mM); Homo sapiens [Tran 2005]
- diethyl benzoylphosphonate (IC50 is above 0.1 mM); Homo sapiens [Tran 2005]
- diethyl cyclopropyl methylphosphonate (IC50 is above 0.1 mM); Homo sapiens [Tran 2005]
- diethyl ethylthiomethyl phosphonate (IC50 is above 0.1 mM); Homo sapiens [Tran 2005]
- diethyl trans-cinnamyl phosphonate (IC50 is above 0.1 mM); Homo sapiens [Tran 2005]
- diethyl vinylphosphonate (IC50 is above 0.1 mM); Homo sapiens [Tran 2005]
- diethyldicarbonate (72% inhibition at 1 mM at pH 7.4); Homo sapiens [Dietze 1993a]
- diethyldicarbonate (80% inhibition at 1 mM at pH 7.4); Mus musculus [Dietze 1993a]
- Diflubenzuron; Homo sapiens [Morisseau 2008]
- diisopropyl fluorophosphate (16% inhibition at 1 mM at pH 7.4); Mus musculus [Dietze 1993a]
- dimethyl 2-oxoheptyl phosphonate (IC50 is above 0.1 mM); Homo sapiens [Tran 2005]
- Dimethylsulfoxide; Mus musculus, Brassica napus [Meijer 1985b, Bellevik 2002a]
- dioctyl phenyl phosphonate (IC50 is 0.092 mM); Homo sapiens [Tran 2005]
- dithionitrobenzene; Aspergillus niger [Morisseau 1999]
- diuron impurity; Homo sapiens [Morisseau 2008]
- dodecyl phosphonic acid (IC50 is 0.040 mM); Homo sapiens [Tran 2005]
- DTNB (59% inhibition at 1 mM at pH 7.4); Mus musculus [Dietze 1993a]
- DTNB (86% inhibition at 1 mM at pH 7.4); Homo sapiens [Dietze 1993a]
- epichlorhydrin (weak); Aspergillus niger [Morisseau 1999]
- Estrone 3-sulfate (IC50 is above 0.1 mM); Homo sapiens [Tran 2005]
- ethanol (3% inhibition at 3% ethanol); Mus musculus [Chang 1991]
- ethanol (hydration of trans-stilbene oxide); Rattus norvegicus [Schladt 1988a]
- ethyl (E)-3-[N-((2-trifluoromethyl)benzyl)benzamide]-alpha-ethylcinnamate; Homo sapiens [Bloecher 2016]
- ethyl (E)-3-[N-((2-trifluoromethyl)benzyl)benzamide]-alpha-ethylcinnamic acid; Homo sapiens [Bloecher 2016]
- ethyl (E)-4-[N-((2-(trifluoromethyl)-benzyl)benzamide]-alpha-ethylcinnamate; Homo sapiens [Bloecher 2016]
- ethyl 1-(2-((3-((3s,5s,7s)-adamantan-1-yl)ureido)methyl)benzyl)-1H-pyrrole-2-carboxylate; Homo sapiens [la Buscato 2012]
- ethyl 1-(3-((3-((3s,5s,7s)-adamantan-1-yl)ureido)methyl)benzyl)-1H-pyrrole-2-carboxylate; Homo sapiens [la Buscato 2012]
- ethyl 1-(4-((3-((3s,5s,7s)-adamantan-1-yl)ureido)methyl)benzyl)-1H-pyrrole-2-carboxylate; Homo sapiens [la Buscato 2012]
- ethyl 1-[2-([[4-(trifluoromethoxy)phenyl]carbamoyl]amino)benzyl]-1H-pyrrole-2-carboxylate; Homo sapiens [la Buscato 2012]
- ethyl 1-[2-[(cyclohexylcarbamoyl)amino]benzyl]-1H-pyrrole-2-carboxylate; Homo sapiens [la Buscato 2012]
- ethyl 1-[3-[(cyclohexylcarbamoyl)amino]benzyl]-1H-pyrrole-2-carboxylate; Homo sapiens [la Buscato 2012]
- ethyl 1-[4-([[4-(trifluoromethoxy)phenyl]carbamoyl]amino)benzyl]-1H-pyrrole-2-carboxylate; Homo sapiens [la Buscato 2012]
- ethyl 1-[4-[(cyclohexylcarbamoyl)amino]benzyl]-1H-pyrrole-2-carboxylate; Homo sapiens [la Buscato 2012]
- ethyl 2-ethyl 3-[3-(N-((2-trifluoromethyl)benzyl)benzamide)]-propanoate; Homo sapiens [Bloecher 2016]
- ethyl 2-ethyl 3-[4-(N-((2-trifluoromethyl)benzyl)benzamide)]propanoate; Homo sapiens [Bloecher 2016]
- ethyl 2-ethyl 3-[4-(N-((4-chloro)benzyl)benzamide)]-propanoate; Homo sapiens [Bloecher 2016]
- ethyl 2-ethyl 3-[4-(N-((4-fluoro)benzyl)benzamide)]-propanoate; Homo sapiens [Bloecher 2016]
- ethyl 2-ethyl 3-[4-(N-((4-methoxy)benzyl)benzamide)]-propanoate; Homo sapiens [Bloecher 2016]
- ethyl 2-ethyl 3-[4-(N-((4-phenoxy)benzyl)benzamide)]-propanoate; Homo sapiens [Bloecher 2016]
- ethyl 2-ethyl 3-[4-(N-((4-trifluoromethoxy)benzyl)-benzamide)]propanoate; Homo sapiens [Bloecher 2016]
- ethyl 2-ethyl 3-[4-(N-((4-trifluoromethyl)benzyl)benzamide)]-propanoate; Homo sapiens [Bloecher 2016]
- ethyl 2-ethyl 3-[4-(N-(4-fluoro(2-trifluoromethyl)benzyl)-benzamide)]propanoate; Homo sapiens [Bloecher 2016]
- ethyl 2-ethyl 3-[4-(N-(4-methoxy(2-trifluoromethyl)benzyl)-benzamide)]propanoate; Homo sapiens [Bloecher 2016]
- ethyl 2-ethyl-3-[4-(N-((2-bromo)benzyl)benzamide)]-propanoate; Homo sapiens [Bloecher 2016]
- ethyl 2-ethyl-3-[4-(N-((2-chloro)benzyl)benzamide)]-propanoate; Homo sapiens [Bloecher 2016]
- ethyl 2-ethyl-3-[4-(N-((2-methyl)benzyl)benzamide)]-propanoate; Homo sapiens [Bloecher 2016]
- ethyl 2-ethyl-3-[4-(N-((2-trifluoromethoxy)benzyl)-benzamide)]prop; Homo sapiens [Bloecher 2016]
- ethyl 2-ethyl-3-[4-(N-benzylbenzamide)]propanoate; Homo sapiens [Bloecher 2016]
- ethyl 2-methyl 3-[4-(N-((2-trifluoromethyl)benzyl)benzamide)]-propanoate; Homo sapiens [Bloecher 2016]

Enzyme: EC 3.3.2.10: soluble epoxide hydrolase.

References:
[Wixtrom 1985] Wixtrom, R.N.; Hammock, B.D. Membrane-bound and soluble-fraction epoxide hydrolases (1985), Biochem. Pharmacol. Toxicol., 1, 1-93.
[Prestwich 1985] Prestwich, G.D.; Hammock, B.D. Rapid purification of cytosolic epoxide hydrolase from normal and clofibrate-treated animals by affinity chromatography (1985), Proc. Natl. Acad. Sci. USA, 82, 1663-1667.
[Meijer 1985b] Meijer, J.; Depierre, J.W. Properties of cytosolic epoxide hydrolase purified from the liver of untreated and clofibrate-treated mice. Characterization of optimal assay conditions, substrate specificity and effects of modulators on the catalytic activity (1985), Eur. J. Biochem., 150, 7-16.
[Hammock 1986] Hammock, B.D.; Prestwich, G.D.; Loury, D.N.; Cheung, P.Y.K.; Eng, W.S.; Park, S.K.; Moody, D.E.; Silva, M.H.; Wixtrom, R.N. Comparison of crude and affinity purified cytosolic epoxide hydrolases from hepatic tissue of control and clofibrate-fed mice (1986), Arch. Biochem. Biophys., 244, 292-309.
[Meijer 1988] Meijer, J.; DePierre, J.W. Cytosolic epoxide hydrolase (1988), Chem. Biol. Interact., 64, 207-249.
[Schladt 1988a] Schladt, L.; Hartman, R.; Woerner, W.; Thomas, H.; Oesch, F. Purification and characterization of rat-liver cytosolic epoxide hydrolase (1988), Eur. J. Biochem., 176, 31-37.
[Schladt 1988b] Schladt, L.; Thomas, H.; Hartmann, R.; Oesch, F. Human liver cytosolic epoxide hydrolases (1988), Eur. J. Biochem., 176, 715-723.
[Miki 1989] Miki, I.; Shimizu, T.; Seyama, Y.; Kitamura, S.; Yamaguchi, K.; Sano, H.; Ueno, H.; Hiratsuka, A.; Watanabe, T. Enzymic conversion of 11,12-leukotriene A4 to 11,12-dihydroxy-5,14-cis-7,9-trans-eicosatetraenoic acid. Purification of an epoxide hydrolase from the guinea pig liver cytosol (1989), J. Biol. Chem., 264, 5799-5805.
[Morisseau 1999] Morisseau, C.; Archelas, A.; Guitton, C.; Faucher, D.; Furstoss, R.; Baratti, J.C. Purification and characterization of a highly enantioselective epoxide hydrolase from Aspergillus niger (1999), Eur. J. Biochem., 263, 386-395.
[Chang 1991] Chang, C.; Gill, S.S. Purification and characterization of an epoxide hydrolase from the peroxisomal fraction of mouse liver (1991), Arch. Biochem. Biophys., 285, 276-284.
[Morisseau 2000] Morisseau, C.; Beetham, J.K.; Pinot, F.; Debernard, S.; Newman, J.W.; Hammock, B.D. Cress and potato soluble epoxide hydrolases: purification, biochemical characterization, and comparison to mammalian enzymes (2000), Arch. Biochem. Biophys., 378, 321-332.
[Thomas 1990] Thomas, H.; Schladt, L.; Doehmer, J.; Knehr, M.; Oesch, F. Rat and human liver cytosolic epoxide hydrolases: evidence for multiple forms at the level of protein and mRNA (1990), Environ. Health Perspect., 88, 49-55.
[Rink 2000] Rink, R.; Kingma, J.; Lutje Spelberg, J.H.; Janssen, D.B. Tyrosine residues serve as proton donor in the catalytic mechanism of epoxide hydrolase from Agrobacterium radiobacter (2000), Biochemistry, 39, 5600-5613.
[Bellevik 2002a] Bellevik, S.; Zhang, J.; Meijer, J. Brassica napus soluble epoxide hydrolase (BNSEH1) (2002), Eur. J. Biochem., 269, 5295-5302.
[Newman 2003] Newman, J.W.; Morisseau, C.; Harris, T.R.; Hammock, B.D. The soluble epoxide hydrolase encoded by EPXH2 is a bifunctional enzyme with novel lipid phosphate phosphatase activity (2003), Proc. Natl. Acad. Sci. USA, 100, 1558-1563.
[Jones 2005] Jones, P.D.; Wolf, N.M.; Morisseau, C.; Whetstone, P.; Hock, B.; Hammock, B.D. Fluorescent substrates for soluble epoxide hydrolase and application to inhibition studies (2005), Anal. Biochem., 343, 66-75.
[Morisseau 2005] Morisseau, C.; Hammock, B.D. Epoxide hydrolases: mechanisms, inhibitor designs, and biological roles (2005), Annu. Rev. Pharmacol. Toxicol., 45, 311-333.
[Morisseau 1998] Morisseau, C.; Du, G.; Newman, J.W.; Hammock, B.D. Mechanism of mammalian soluble epoxide hydrolase inhibition by chalcone oxide derivatives (1998), Arch. Biochem. Biophys., 356, 214-228.
[Dietze 1991] Dietze, E.C.; Kuwano, E.; Casa, J.; Hammock, B.D. Inhibition of cytosolic epoxide hydrolase by trans-3-phenylglycidols (1991), Biochem. Pharmacol., 42, 1163-1175.
[Tran 2005] Tran, K.L.; Aronov, P.A.; Tanaka, H.; Newman, J.W.; Hammock, B.D.; Morisseau, C. Lipid sulfates and sulfonates are allosteric competitive inhibitors of the N-terminal phosphatase activity of the mammalian soluble poxide hydrolase (2005), Biochemistry, 44, 12179-12187.
[Dietze 1993a] Dietze, E.C.; Stephens, J.; Magdalou, J.; Bender, D.M.; Moyer, M.; Fowler, B.; Hammock, B.D. Inhibition of human and murine cytosolic epoxide hydrolase by group-selective reagents (1993), Comp. Biochem. Physiol. B, 104, 299-308.
[Sellers 2005] Sellers, K.W.; Sun, C.; Diez-Freire, C.; Waki, H.; Morisseau, C.; Falck, J.R.; Hammock, B.D.; Paton, J.F.; Raizada, M.K. Novel mechanism of brain soluble epoxide hydrolase-mediated blood pressure regulation in the spontaneously hypertensive rat (2005), FASEB J., 19, 626-628.
[Harris 2006] Harris, T.R.; Morisseau, C.; Walzem, R.L.; Ma, S.J.; Hammock, B.D. The cloning and characterization of a soluble epoxide hydrolase in chicken (2006), Poult. Sci., 85, 278-287.
[Cronin 2003] Cronin, A.; Mowbray, S.; Duerk, H.; Homburg, S.; Fleming, I.; Fisslthaler, B.; Oesch, F.; Arand, M. The N-terminal domain of mammalian soluble epoxide hydrolase is a phosphatase (2003), Proc. Natl. Acad. Sci. USA, 100, 1552-1557.
[Draper 1999] Draper, A.J.; Hammock, B.D. Inhibition of soluble and microsomal epoxide hydrolase by zinc and other metals (1999), Toxicol. Sci., 52, 26-32.
[Gong 2003] Gong, P.F.; Xu, J.H.; Tang, Y.F.; Wu, H.Y. Improved catalytic performance of Bacillus megaterium epoxide hydrolase in a medium containing Tween-80 (2003), Biotechnol. Prog., 19, 652-654.
[Labitzke 2007] Labitzke, E.M.; Diani-Moore, S.; Rifkind, A.B. Mitochondrial P450-dependent arachidonic acid metabolism by TCDD-induced hepatic CYP1A5; conversion of EETs to DHETs by mitochondrial soluble epoxide hydrolase (2007), Arch. Biochem. Biophys., 468, 70-81.
[Hwang 2007] Hwang, S.H.; Tsai, H.J.; Liu, J.Y.; Morisseau, C.; Hammock, B.D. Orally bioavailable potent soluble epoxide hydrolase inhibitors (2007), J. Med. Chem., 50, 3825-3840.
[Xie 2009] Xie, Y.; Liu, Y.; Gong, G.; Smith, D.H.; Yan, F.; Rinderspacher, A.; Feng, Y.; Zhu, Z.; Li, X.; Deng, S.X.; Branden, L.; Vidovi?, D.; Chung, C.; Schuerer, S.; Morisseau, C.; Hammock, B.D.; Landry, D.W. Discovery of potent non-urea inhibitors of soluble epoxide hydrolase (2009), Bioorg. Med. Chem. Lett., 19, 2354-2359.
[Liu 2009a] Liu, J.Y.; Tsai, H.J.; Hwang, S.H.; Jones, P.D.; Morisseau, C.; Hammock, B.D. Pharmacokinetic optimization of four soluble epoxide hydrolase inhibitors for use in a murine model of inflammation (2009), Br. J. Pharmacol., 156, 284-296.
[Revermann 2009] Revermann, M.; Barbosa-Sicard, E.; Dony, E.; Schermuly, R.T.; Morisseau, C.; Geisslinger, G.; Fleming, I.; Hammock, B.D.; Brandes, R.P. Inhibition of the soluble epoxide hydrolase attenuates monocrotaline-induced pulmonary hypertension in rats (2009), J. Hypertens., 27, 322-331.
[Morisseau 2008] Morisseau, C.; Hammock, B.D. Gerry Brooks and epoxide hydrolases: four decades to a pharmaceutical (2008), Pest Manag. Sci., 64, 594-609.
[Merkel 2010] Merkel, M.J.; Liu, L.; Cao, Z.; Packwood, W.; Young, J.; Alkayed, N.J.; Van Winkle, D.M. Inhibition of soluble epoxide hydrolase preserves cardiomyocytes: role of STAT3 signaling (2010), Am. J. Physiol. Heart Circ. Physiol., 298, H679-H687.
[Zhang 2009a] Zhang, L.N.; Vincelette, J.; Cheng, Y.; Mehra, U.; Chen, D.; Anandan, S.K.; Gless, R.; Webb, H.K.; Wang, Y.X. Inhibition of soluble epoxide hydrolase attenuated atherosclerosis, abdominal aortic aneurysm formation, and dyslipidemia (2009), Arterioscler. Thromb. Vasc. Biol., 29, 1265-1270.
[Shen 2009a] Shen, H.C.; Ding, F.X.; Wang, S.; Xu, S.; Chen, H.S.; Tong, X.; Tong, V.; Mitra, K.; Kumar, S.; Zhang, X.; Chen, Y.; Zhou, G.; Pai, L.Y.; Alonso-Galicia, M.; Chen, X.; Zhang, B.; Tata, J.R.; Berger, J.P.; Colletti, S.L. Discovery of spirocyclic secondary amine-derived tertiary ureas as highly potent, selective and bioavailable soluble epoxide hydrolase inhibitors (2009), Bioorg. Med. Chem. Lett., 19, 3398-3404.
[Shen 2009b] Shen, H.C.; Ding, F.X.; Deng, Q.; Xu, S.; Chen, H.S.; Tong, X.; Tong, V.; Zhang, X.; Chen, Y.; Zhou, G.; Pai, L.Y.; Alonso-Galicia, M.; Zhang, B.; Roy, S.; Tata, J.R.; Berger, J.P.; Colletti, S.L. Discovery of 3,3-disubstituted piperidine-derived trisubstituted ureas as highly potent soluble epoxide hydrolase inhibitors (2009), Bioorg. Med. Chem. Lett., 19, 5314-5320.
[Shen 2009c] Shen, H.C.; Ding, F.X.; Deng, Q.; Xu, S.; Tong, X.; Zhang, X.; Chen, Y.; Zhou, G.; Pai, L.Y.; Alonso-Galicia, M.; Roy, S.; Zhang, B.; Tata, J.R.; Berger, J.P.; Colletti, S.L. A strategy of employing aminoheterocycles as amide mimics to identify novel, potent and bioavailable soluble epoxide hydrolase inhibitors (2009), Bioorg. Med. Chem. Lett., 19, 5716-5721.
[Taylor 2009] Taylor, S.J.; Soleymanzadeh, F.; Eldrup, A.B.; Farrow, N.A.; Muegge, I.; Kukulka, A.; Kabcenell, A.K.; De Lombaert, S. Design and synthesis of substituted nicotinamides as inhibitors of soluble epoxide hydrolase (2009), Bioorg. Med. Chem. Lett., 19, 5864-5868.
[Keserue 2010] Keserue, B.; Barbosa-Sicard, E.; Schermuly, R.T.; Tanaka, H.; Hammock, B.D.; Weissmann, N.; Fisslthaler, B.; Fleming, I. Hypoxia-induced pulmonary hypertension: comparison of soluble epoxide hydrolase deletion vs. inhibition (2010), Cardiovasc. Res., 85, 232-240.
[Marino 2009] Marino, J.P. Soluble epoxide hydrolase, a target with multiple opportunities for cardiovascular drug discovery (2009), Curr. Top. Med. Chem., 9, 452-463.
[Iliff 2009] Iliff, J.J.; Alkayed, N.J. Soluble epoxide hydrolase inhibition: targeting multiple mechanisms of ischemic brain injury with a single agent (2009), Future Neurol., 4, 179-199.
[Falck 2009] Falck, J.; Kodela, R.; Manne, R.; Atcha, K.; Puli, N.; Dubasi, N.; Manthati, V.; Capdevila, J.; Yi, X.; Goldman, D.; Morisseau, C.; Hammock, B.; Campbell, W. 14,15-Epoxyeicosa-5,8,11-trienoic acid (14,15-EET) surrogates containing epoxide bioisosteres: Influence upon vascular relaxation and soluble epoxide hydrolase inhibition (2009), J. Med. Chem., 52, 5069-5075.
[Imig 2009] Imig, J.D.; Hammock, B.D. Soluble epoxide hydrolase as a therapeutic target for cardiovascular diseases (2009), Nat. Rev. Drug Discov., 8, 794-805.
[Nishi 2010] Nishi, K.; Kim, I.H.; Ma, S.J. Expression of the human soluble epoxide hydrolase in Escherichia coli by auto-induction for the study of high-throughput inhibition assays (2010), Protein Expr. Purif., 69, 34-38.
[Qamar 2011] Qamar, W.; Khan, R.; Khan, A.Q.; Rehman, M.U.; Lateef, A.; Tahir, M.; Ali, F.; Sultana, S. Alleviation of lung injury by glycyrrhizic acid in benzo(a)pyrene exposed rats: Probable role of soluble epoxide hydrolase and thioredoxin reductase (2011), Toxicology, 291, 25-31.
[Pecic 2013] Pecic, S.; Pakhomova, S.; Newcomer, M.E.; Morisseau, C.; Hammock, B.D.; Zhu, Z.; Rinderspacher, A.; Deng, S.X. Synthesis and structure-activity relationship of piperidine-derived non-urea soluble epoxide hydrolase inhibitors (2013), Bioorg. Med. Chem. Lett., 23, 417-421.
[Amano 2014] Amano, Y.; Yamaguchi, T.; Tanabe, E. Structural insights into binding of inhibitors to soluble epoxide hydrolase gained by fragment screening and X-ray crystallography (2014), Bioorg. Med. Chem., 22, 2427-2434.
[la Buscato 2012] la Buscato, E.; Bloecher, R.; Lamers, C.; Klingler, F.M.; Hahn, S.; Steinhilber, D.; Schubert-Zsilavecz, M.; Proschak, E. Design and synthesis of dual modulators of soluble epoxide hydrolase and peroxisome proliferator-activated receptors (2012), J. Med. Chem., 55, 10771-10775.
[Liu 2015] Liu, J.Y.; Tsai, H.J.; Morisseau, C.; Lango, J.; Hwang, S.H.; Watanabe, T.; Kim, I.H.; Hammock, B.D. In vitro and in vivo metabolism of N-adamantyl substituted urea-based soluble epoxide hydrolase inhibitors (2015), Biochem. Pharmacol., 98, 718-731 .
[Gurung 2018] Gurung, A.B.; Mayengbam, B.; Bhattacharjee, A. Discovery of novel drug candidates for inhibition of soluble epoxide hydrolase of arachidonic acid cascade pathway implicated in atherosclerosis (2018), Comput. Biol. Chem., 74, 1-11 .
[Kim 2018] Kim, J.H.; Cho, I.S.; Ryu, J.; Lee, J.S.; Kang, J.S.; Kang, S.Y.; Kim, Y.H. In vitro and in silico investigation of anthocyanin derivatives as soluble epoxide hydrolase inhibitors (2018), Int. J. Biol. Macromol., 112, 961-967 .
[Liu 2019] Liu, Z.B.; Sun, C.P.; Xu, J.X.; Morisseau, C.; Hammock, B.D.; Qiu, F. Phytochemical constituents from Scutellaria baicalensis in soluble epoxide hydrolase inhibition kinetics and interaction mechanism merged with simulations (2019), Int. J. Biol. Macromol., 133, 1187-1193 .
[Bloecher 2016] Bloecher, R.; Lamers, C.; Wittmann, S.K.; Merk, D.; Hartmann, M.; Weizel, L.; Diehl, O.; Brueggerhoff, A.; Boss, M.; Kaiser, A.; Schader, T.; Goebel, T.; Grundmann, M.; Angioni, C.; Heering, J.; Geisslinger, G.; Wurglics, M.; Kostenis, E.; Bruene, B.; Steinhilber, D.; Schubert-Zsilavecz, M.; Kahn, K.a.h.n.t. N-Benzylbenzamides a novel merged scaffold for orally available dual soluble epoxide hydrolase/peroxisome proliferator-activated receptor gamma modulators (2016), J. Med. Chem., 59, 61-81 .
[Li 2020] Li, H.X.; Heo, M.; Go, Y.; Kim, Y.S.; Kim, Y.H.; Yang, S.Y.; Li, W. Coumarin and moracin derivatives from mulberry leaves (Morus alba L.) with soluble epoxide hydrolase inhibitory activity (2020), Molecules, 25, 3967.